Carisoprodol and aspirin
KEGG drug D11586

Properties:
- Component: Carisoprodol, Aspirin

Efficacy:
- Analgesic

Metabolism:
- Enzyme: CYP2C19

Interactions:
- DDI search

Class:
- Metabolizing enzyme substrate
- DG01639  CYP2C19 substrate

Classification:
- Drug groups > Metabolizing enzyme substrate > DG01639  CYP2C19 substrate
- Drug metabolizing enzymes and transporters [br08309.html] > Drug metabolizing enzymes

Comment:
- Carisoprodol is a substrate of CYP2C19.

Cross-references:
- PubChem: 405226453
